Pathway figure: Anti-microbial responses
Paper: Immunity-related genes in Ixodes scapularis—perspectives from genome information. Alexis A. Smith, et al. Front Cell Infect Microbiol. 2014;4:116. PMC4141456, F1
Automatic matches of the figure's words to Homo sapiens gene names (unchecked): MYD88, FADD, REL

Caption: Schematic representation of I. scapularis immune-related genes potentially representing three major signaling pathways that lead to anti-microbial responses. While annotated tick genes from each pathway are shown in black font, the apparently missing genes are indicated in blue. For further details on these pathways, including abbreviations, please refer to the text and earlier publications (Lemaitre, ; Liu et al., ).
